Complex: p19-Cdk6 complex
Organism: Mus musculus
Source: CORUM 5.0

Subunits:
- Cdk6
- Cdkn2d